Source: MetaCyc pathway diagram

Processes:
1. L-citrulline + ATP + asp => diphosphate + AMP + H+ + L-arginino-succinate
   catalysed by: ArgG; argininosuccinate synthase (needs or is activated by Mg2+); arginosuccinate synthetase
2. L-arginino-succinate <=> fumarate + arg
   catalysed by: ASAL; ArgH (needs or is activated by Ni2+, Co2+) (inhibited by a sulfhydryl reagent, Zn2+); argininosuccinate lyase; ArgH
3. arg + H2O <=> urea + L-ornithine
   catalysed by: arginase; ArcA (needs or is activated by Mn2+, arg) (inhibited by agmatine, L-ornithine, putrescine); arginase 1 (needs or is activated by Mn2+, L-ornithine) (inhibited by L-homoarginine, L-arginino-succinate, lys, D-octopine, L-canavanine); arginase 2 (needs or is activated by Mn2+ [mitochondrial matrix]) (inhibited by leu [mitochondrial matrix], pro [mitochondrial matrix], val [mitochondrial matrix], borate [mitochondrial matrix], L-norvaline [mitochondrial matrix], L-citrulline [mitochondrial matrix], ile [mitochondrial matrix]); ARG1; RocF (needs or is activated by Mn2+) (inhibited by L-ornithine)
4. ATP + glu => γ-L-glutamyl 5-phosphate + ADP
   catalysed by: glutamate-5-semialdehyde dehydrogenase / glutamate 5-kinase (inhibited by pro, ADP); GK [mitochondrion]; δ1-pyrroline-5-carboxylate synthetase; ProB (needs or is activated by Mg2+) (inhibited by pro, ADP)
5. γ-L-glutamyl 5-phosphate + H+ + NADPH => L-glutamate-5-semialdehyde + NADP+ + phosphate
   catalysed by: ProA (inhibited by Cu2+, Ni2+, 3-(phosphonoacetylamido)-L-alanine, p-chloromercuribenzoate); GK [mitochondrion]; δ1-pyrroline-5-carboxylate synthetase; glutamate-5-semialdehyde dehydrogenase / glutamate 5-kinase (inhibited by ADP, pro)
6. pro + an electron-transfer quinone [plasma membrane] => an electron-transfer quinol [plasma membrane] + (S)-1-pyrroline-5-carboxylate + H+
   catalysed by: Put1; mitochondrial proline dehydrogenase 1 [mitochondrial inner membrane]; At3g30775 [mitochondrion]; AT5G38710 [mitochondrion]
7. H2O + H+ + (S)-1-pyrroline-5-carboxylate => L-glutamate-5-semialdehyde
8. glu + L-glutamate-5-semialdehyde <=> 2-oxoglutarate + L-ornithine
   catalysed by: RocD; ornithine-δ-aminotransferase [mitochondrion]; ornithine aminotransferase; ornithine δ-transaminase (inhibited by val); ornithine δ-aminotransferase (needs or is activated by PLP) (inhibited by val); ornithine δ-aminotransferase; AruC (inhibited by cadaverine, putrescine, N2-acetyl-L-Lysine, L-2,4-diaminobutanoate, N-acetyl-L-ornithine)
9. gln + H2O => glu + ammonium
   catalysed by: glutaminase, kidney isoform (needs or is activated by phosphate); YbaS (inhibited by Hg2+, p-hydroxymercuribenzoate, N5-methyl-L-glutamine, Pb2+, γ-glutamyl-ethylamide, Ag+, glu, 6-diazo-5-oxonorleucine, Cu2+); GlsA (inhibited by Mg2+, Mn2+, ampicillin, phosphate); GlsB (inhibited by Mn2+, Mg2+, phosphate); glutaminase (needs or is activated by sulfate, phosphate, arsenate); GlsF; YneH (needs or is activated by Ca2+, diphosphate, borate, Mg2+, Mn2+, glu, triphosphate, AMP) (inhibited by borate, NADH, ADP, NADPH, NADP+, adenosine tetraphosphate, glu, NAD+, ATP); pyridoxal 5'-phosphate synthase complex (YMR096W, YMR095C) (inhibited by 6-diazo-5-oxonorleucine); glutaminase, liver isoform (needs or is activated by ammonium [mitochondrion]); AsnB
10. hydrogencarbonate + 2 ATP + ammonium => carbamoyl phosphate + 2 ADP + phosphate + 2 H+
   catalysed by: ammonia-dependent carbamoyl-phosphate synthase [mitochondrial matrix] (needs or is activated by Mg2+ [mitochondrial matrix], N-acetyl-L-glutamate [mitochondrial matrix])
11. carbamoyl phosphate + L-ornithine <=> phosphate + L-citrulline + H+
   catalysed by: OTCase (needs or is activated by 2-mercaptoethanol [mitochondrial matrix]) (inhibited by L-dithiothreitol [mitochondrial matrix], L-norvaline [mitochondrial matrix], Zn2+ [mitochondrial matrix]); ornithine carbamoyltransferase; ArgF (inhibited by N-δ-(phosphonoacetyl)-L-ornithine, Zn2+, a sulfhydryl reagent); ArgI (inhibited by a sulfhydryl reagent, Zn2+, N-δ-(phosphonoacetyl)-L-ornithine, phosphate, L-norvaline); ArcB (needs or is activated by arg) (inhibited by ADP, GTP, ATP, UTP, phosphate, AMP, CTP); ArcB; ArgF (inhibited by L-ornithine, δ-N-(phosphonacetyl)-L-ornithine, Zn2+, 2-aminobutanoate); ornithine carbamoyltransferase [mitochondrion]; ArgF
12. 4 O2 + H+ + 3 NADPH + 2 arg => 2 L-citrulline + 3 NADP+ + 2 nitric oxide + 4 H2O
   catalysed by: eNOS (needs or is activated by heme b, Ca2+, a thiol, FAD, FMN, (6R)-tetrahydrobiopterin) (inhibited by N-nitro-L-arginine, L-N6-methyl-L-arginine); iNOS (needs or is activated by heme b, (6R)-tetrahydrobiopterin, FMN, a thiol, FAD) (inhibited by ADT); nitric oxide synthase; nNOS (needs or is activated by heme b, Ca2+, a thiol, FAD, FMN, (6R)-tetrahydrobiopterin) (inhibited by N-nitro-L-arginine)

This is the pathway superpathway of L-citrulline metabolism

Identifier: PWY-5004
